Organism: Homo sapiens

Receptors in cell-cell communication lists:
- PGR (Progesterone receptor): listed by MetaLinksDB; metabolite activation; score 826

Ligand: Gestodene